Topologically inferring pathway activity toward precise cancer classification via integrating genomic and metabolomic data: prostate cancer as a case
Topologically inferring pathway activity toward precise cancer classification via integrating genomic and metabolomic data: prostate cancer as a case. Wei Liu, et al. Sci Rep. 2015;5:13192. PMC4541321, F3

The differential genes and metabolites of prostate cancer (PCA–Mets) are shown with red node labels and borders. The key enzymes in the pathway (red arrows) to form C-19 steroids of androgens are perturbed.
